Target: TCF7
Organism: Homo sapiens
Identifier: P36402
Protein name: Transcription factor 7

Regulation collected from pathway and interaction resources:
- CTNNB1 (Catenin beta-1) activates TCF7 [CA1, Cui2007, HINT, IntAct, KEGG-MEDICUS, SIGNOR, SPIKE, Wang; PMID 9065401, 16442529, 19358846, 25678599, 15735151, 17143293]
- NLK (Serine/threonine-protein kinase NLK) inhibits TCF7 [ACSN, Wang; PMID 11274345, 14960582, 18855897, 20194509]
- CREBBP (Histone lysine acetyltransferase CREBBP) inhibits TCF7 [CA1, Cui2007, Wang; PMID 9388250, 9774110]
- MLLT11 (Protein AF1q) activates TCF7 [SIGNOR; PMID 26079538]
- Signalling regulators without a cited paper, each activates TCF7: ARHGAP24, EDN1, FZD1, PTH, PTK6, SMAD4, TCF7L2 [Wang]
- Signalling regulators without a cited paper, each inhibits TCF7: CTBP1, CTBP2, GLIS2, SOX17 [Wang]
- Signalling regulators without a cited paper, each acts on TCF7: DYRK1B, SRC [PhosphoPoint]
- CTNNB1 (Catenin beta-1) induces transcription of TCF7 [TFactS, TRRUST; PMID 10489374, 15473860, 17724465]
- TCF7L2 (Transcription factor 7-like 2) induces transcription of TCF7 [HOCOMOCO, JASPAR, Pavlidis2021, TFactS, DoRothEA confidence A; PMID 10489374, 15473860]
- NOTCH1 (Neurogenic locus notch homolog protein 1) induces transcription of TCF7 [TFactS; PMID 15356142]
- RBPJ (Recombining binding protein suppressor of hairless) induces transcription of TCF7 [ReMap, TFactS, DoRothEA confidence D; PMID 15356142]
- RUNX1 (Runt-related transcription factor 1) regulates transcription of TCF7 [HOCOMOCO, PAZAR, DoRothEA confidence C; PMID 20019798]
- RUNX2 (Runt-related transcription factor 2) induces transcription of TCF7 [Pavlidis2021; PMID 20890621]
- Transcription factors without a cited paper, each regulates transcription of TCF7: HNF4A [KEGG, PAZAR, DoRothEA confidence D]
- hsa-miR-22-3p targets the mRNA of TCF7 [miRTarBase; PMID 26193896]
- hsa-miR-34a targets the mRNA of TCF7 [miRTarBase; PMID 25436980]
- hsa-miR-491 targets the mRNA of TCF7 [miRTarBase; PMID 36988257]
- Binding partners, no direction known: ELK1 [CA1, Cui2007, Wang; PMID 1722028]; FOXA3 [KEGG]; HNF4G [KEGG]

Intercellular roles and location: intracellular